UMP biosynthesis via de novo pathway in Brucella canis (strain ATCC 23365 / NCTC 10854 / RM-666)

Class: Pyrimidine metabolism

Sub-pathway: (S)-dihydroorotate from bicarbonate
Step 1 of 3: Carbamoyl phosphate synthase small chain, gene carA (BCAN_A1521), UniProt A9M6F1, EC 6.3.5.5
  hydrogencarbonate + L-glutamine + 2 ATP + H2O = carbamoyl phosphate + L-glutamate + 2 ADP + phosphate + 2 H(+) [RHEA:18633]
  L-glutamine + H2O = L-glutamate + NH4(+) [RHEA:15889]
  Function: Small subunit of the glutamine-dependent carbamoyl phosphate synthetase (CPSase). CPSase catalyzes the formation of carbamoyl phosphate from the ammonia moiety of glutamine, carbonate, and phosphate donated by ATP, constituting the first step of 2 biosynthetic pathways, one leading to arginine and/or urea and the other to pyrimidine nucleotides. The small subunit (glutamine amidotransferase) binds and cleaves glutamine to supply the large subunit with the substrate ammonia.
  Evidence for the pathway: by sequence model
Step 2 of 3: Aspartate carbamoyltransferase catalytic subunit, gene pyrB (BCAN_B0600), UniProt A9MBN9, EC 2.1.3.2
  carbamoyl phosphate + L-aspartate = N-carbamoyl-L-aspartate + phosphate + H(+) [RHEA:20013]
  Function: Catalyzes the condensation of carbamoyl phosphate and aspartate to form carbamoyl aspartate and inorganic phosphate, the committed step in the de novo pyrimidine nucleotide biosynthesis pathway.
  Evidence for the pathway: by sequence model

Sub-pathway: orotate from (S)-dihydroorotate (quinone route)
Step 1 of 1: Dihydroorotate dehydrogenase (quinone), gene pyrD (BCAN_A0319), UniProt A9M7Z9, EC 1.3.5.2
  (S)-dihydroorotate + a quinone = orotate + a quinol [RHEA:30187]
  Cofactors: FMN
  Location: Cell membrane; Peripheral membrane protein
  Function: Catalyzes the conversion of dihydroorotate to orotate with quinone as electron acceptor.
  Evidence for the pathway: by sequence model

Sub-pathway: UMP from orotate
Step 1 of 2: Orotate phosphoribosyltransferase, gene pyrE (BCAN_A0666), UniProt A9MA28, EC 2.4.2.10
  orotidine 5'-phosphate + diphosphate = orotate + 5-phospho-alpha-D-ribose 1-diphosphate [RHEA:10380]
  Cofactors: Mg(2+)
  Function: Catalyzes the transfer of a ribosyl phosphate group from 5-phosphoribose 1-diphosphate to orotate, leading to the formation of orotidine monophosphate (OMP).
  Evidence for the pathway: by sequence model
Step 2 of 2: Orotidine 5'-phosphate decarboxylase, gene pyrF (BCAN_A2173), UniProt A9M9W1, EC 4.1.1.23
  orotidine 5'-phosphate + H(+) = UMP + CO2 [RHEA:11596]
  Function: Catalyzes the decarboxylation of orotidine 5'-monophosphate (OMP) to uridine 5'-monophosphate (UMP).
  Evidence for the pathway: by sequence model
